Genetic and molecular signal dynamics that ZEN mainly affected during PF assembly
Single-cell transcriptomic profiling provides insights into the toxic effects of Zearalenone exposure on primordial follicle assembly. Yu Tian, et al. Theranostics. 2021;11(11):5197-5213. PMC8039963, F7

Schematic diagram of the genetic and molecular signal dynamics that ZEN mainly affected during PF assembly. The figure above shows that ZEN exposure led to germ cell DNA damage and granulosa cell apoptosis, thereby inhibiting the process of PF assembly. The figure below shows that the main interaction pathway between germ cells and granulosa cells was activated during this process. The main regulatory factors during the period include: Bmpr1b, Bmp2, Wnt4, Fzd2, Yap1, Tead1, Tead2, Smad4, Axin1, and Id1.

Text mining of the figure suggests these Homo sapiens genes: WAS, YAP1, TEAD1, SMAD4, AXIN1, WNT4, FZD2, ID1, TEAD2
Text mining of the figure suggests these Mus musculus genes: pf, Was, Yap1, Tead1, Smad4, Axin1, Wnt4, Fzd2, Id1, Tead2
